A KEGG ortholog group

## Pathways
  Photosynthesis - antenna proteins (map00196)
  Metabolic pathways (map01100)

Name of this ortholog: R-phycocyanin alpha-cysteine-84 phycourobilin lyase/isomerase
KEGG ortholog K20713
Symbol: rpcG
EC: 4.4.1.33
